MNXR95854: 8-amino-7-oxononanoate synthase

Reaction: L-alanine (MNXM1105732) + H(+) (MNXM1) + 6-carboxyhexanoyl-CoA (MNXM727687) = CO2 (MNXM13) + (8S)-8-amino-7-oxononanoate (MNXM726864) + CoA (MNXM727276)
Mass and charge balanced.
Compounds:
- L-alanine (MNXM1105732; chebi:57972), C3H7NO2, charge 0, SMILES C[C@H]([NH3+])C(=O)[O-]
- H(+) (MNXM1; mnx:PROTON), H, charge 1, SMILES [H+]
- 6-carboxyhexanoyl-CoA (MNXM727687; chebi:57360), C28H41N7O19P3S, charge -5, SMILES CC(C)(COP(=O)([O-])OP(=O)([O-])OC[C@H]1O[C@@H](N2C=NC3=C2N=CN=C3N)[C@H](O)[C@@H]1OP(=O)([O-])[O-])[C@@H](O)C(=O)NCCC(=O)NCCSC(=O)CCCCCC(=O)[O-]
- CO2 (MNXM13; chebi:16526), CO2, charge 0, SMILES O=C=O
- (8S)-8-amino-7-oxononanoate (MNXM726864; chebi:149468), C9H17NO3, charge 0, SMILES C[C@H]([NH3+])C(=O)CCCCCC(=O)[O-]
- CoA (MNXM727276; chebi:57287), C21H32N7O16P3S, charge -4, SMILES CC(C)(COP(=O)([O-])OP(=O)([O-])OC[C@H]1O[C@@H](N2C=NC3=C2N=CN=C3N)[C@H](O)[C@@H]1OP(=O)([O-])[O-])[C@@H](O)C(=O)NCCC(=O)NCCS
EC numbers: 2.3.1.47 (8-amino-7-oxononanoate synthase)

The same reaction in each source database:
- BiGG AOXSr (8-amino-7-oxononanoate synthase): 8-Amino-7-oxononanoate + CO2 CO2 + Coenzyme A = L-Alanine + H+ + Pimeloyl-CoA
- KEGG R03210 (pimeloyl-CoA:L-alanine C-carboxyhexanoyltransferase (decarboxylating)): Pimeloyl-CoA + L-Alanine <=> 8-Amino-7-oxononanoate + CoA + CO2
- MetaCyc 7KAPSYN-RXN: H+ + pimeloyl-CoA + L-alanine => CO2 + coenzyme A + (8S)-8-amino-7-oxononanoate
- Rhea 20712: 6-carboxyhexanoyl-CoA + L-alanine + H(+) = (8S)-8-amino-7-oxononanoate + CO2 + CoA
- SABIO-RK 3037: L-Alanine + 6-Carboxyhexanoyl-CoA = Coenzyme A + CO2 + 8-Amino-7-oxononanoate
- ModelSEED rxn02297 (6-Carboxyhexanoyl-CoA:L-alanine C-carboxyhexanoyltransferase (decarboxylating); 6-Carboxyhexanoyl-CoA:L-alanine C-carboxyhexanoyltransferase; 6-carboxyhexanoyl-CoA:L-alanine C-carboxyhexanoyltransferase (decarboxylating); 7-keto-8-aminopelargonic acid synthetase; 7-keto-8-aminopelargonic synthetase; 8-amino-7-oxononanoate synthase; 8-amino-7-oxononanoatesynthase; 8-amino-7-oxopelargonate synthase; R03210): L-Alanine + H+ + Pimeloyl-CoA = CoA + CO2 + 8-Amino-7-oxononanoate
- VMH AOXSr: h + L-alanine + Pimeloyl-CoA => Carbon dioxide + Coenzyme A + 8-Amino-7-oxononanoate
